MNXR158948: ISC 2Fe 2S Synthesis

Reaction: 2 Ferredoxin oxided form 2Fe 2S + 2 IscS sulfur acceptor protein + IscU with bound [2Fe-2S] cluster = 2 Ferredoxin oxided form 2Fe 2S + 2 Fe(2+) + 2 IscS with bound sulfur + IscU scaffold protein
Not balanced or not checked.

The same reaction in each source database:
- BiGG I2FE2SSfdx (ISC 2Fe 2S Synthesis): 4 H+ + 2 IscS sulfur acceptor protein + IscU with bound [2Fe-2S] cluster + 2 Ferredoxin  oxided form 2Fe 2S = 2 Fe2+ mitochondria + 2 IscS with bound sulfur + IscU scaffold protein + 2 Ferredoxin  oxided form 2Fe 2S
